MNXR115391: isoamylase

Reaction: a (1,4)-alpha-glucan containing a (1->6)-alpha-D-glucan branch + H2O = 2 a (1->4)-alpha-D-glucan
Not balanced or not checked.
Compounds:
- a (1,4)-alpha-glucan containing a (1->6)-alpha-D-glucan branch (MNXM733404; metacycM:Alpha-6-branched-alpha-14-glucans), C36H59O31*3, charge 0, SMILES [*]O[C@H]1O[C@H](CO)[C@@H](O[C@H]2O[C@H](CO[C@H]3O[C@H](CO)[C@@H](O[C@H]4O[C@H](CO)[C@@H](O[*])[C@H](O)[C@H]4O)[C@H](O)[C@H]3O)[C@@H](O[C@H]3O[C@H](CO)[C@@H](O[C@H]4O[C@H](CO)[C@@H](O[*])[C@H](O)[C@H]4O)[C@H](O)[C@H]3O)[C@H](O)[C@H]2O)[C@H](O)[C@H]1O
- H2O (WATER; mnx:WATER), H2O, charge 0, SMILES [H]O[H]
- a (1->4)-alpha-D-glucan (MNXM733514; metacycM:1-4-alpha-D-Glucan), C24H40O21*2, charge 0, SMILES [*]O[C@H]1O[C@H](CO)[C@@H](O[C@H]2O[C@H](CO)[C@@H](O[C@H]3O[C@H](CO)[C@@H](O[C@H]4O[C@H](CO)[C@@H](O[*])[C@H](O)[C@H]4O)[C@H](O)[C@H]3O)[C@H](O)[C@H]2O)[C@H](O)[C@H]1O
EC numbers: 3.2.1.68 (isoamylase)

The same reaction in each source database:
- MetaCyc 3.2.1.68-RXN: a (1,4)-alpha-glucan containing a (1->6)-alpha-D-glucan branch + H2O => 2 a (1->4)-alpha-D-glucan
